# FAB1, 1-phosphatidylinositol-3-phosphate 5-kinase (Saccharomyces cerevisiae S288c)

Lipid-related gene in the LIPID MAPS Proteome Database (LMP006853). Gene ID 850574. UniProt P34756.

Synonyms: SVL7
EC Number: 2.7.1.150
Catalytic Activity: ATP + 1-phosphatidyl-1D-myo-inositol 3- phosphate = ADP + 1-phosphatidyl-1D-myo-inositol 3,5-bisphosphate
Catalytic Activity: ATP + 1-phosphatidyl-1D-myo-inositol 3- phosphate = ADP + 1-phosphatidyl-1D-myo-inositol 3,5-bisphosphate. {ECO:0000269 PubMed:9811604}.
Cofactor: Name=Mg(2+); Xref=ChEBI:CHEBI:18420; Name=Mn(2+); Xref=ChEBI:CHEBI:29035;
Enzyme Regulation: Activated by VAC14 and VAC7. VAC14 acts as a specific osmotic response regulator. {ECO:0000269 PubMed:11889142, ECO:0000269 PubMed:11950935}.
Function: The PI(3,5)P2 regulatory complex regulates both the synthesis and turnover of phosphatidylinositol 3,5-bisphosphate (PtdIns(3,5)P2). Catalyzes the phosphorylation of phosphatidylinositol 3-phosphate on the fifth hydroxyl of the myo- inositol ring, to form phosphatidylinositol 3,5-bisphosphate. Required for endocytic-vacuolar pathway and nuclear migration. The product of the reaction it catalyzes functions as an important regulator of vacuole homeostasis perhaps by controlling membrane flux to and/or from the vacuole. Hyperosmotic shock-induced increase in the levels of PtdIns(3,5)P2 requires the presence of VAC7, VAC14, and/or FIG4. {ECO:0000269 PubMed:16492811, ECO:0000269 PubMed:9811604}.
Similarity: Contains 1 FYVE-type zinc finger
Similarity: Contains 1 FYVE-type zinc finger. {ECO:0000255 PROSITE-ProRule:PRU00091}.
Similarity: Contains 1 PIPK domain. {ECO:0000255 PROSITE- ProRule:PRU00781}.
Subcellular Location: Vacuole membrane; Peripheral membrane protein. Endosome membrane; Peripheral membrane protein. Note=Localization to the vacuole membrane requires VAC14 and FIG4.
Subunit: Component of the PI(3,5)P2 regulatory complex, composed of ATG18, FIG4, FAB1, VAC14 and VAC7. VAC14 nucleates the assembly of the complex and serves as a scaffold
Subunit: Component of the PI(3,5)P2 regulatory complex, composed of ATG18, FIG4, FAB1, VAC14 and VAC7. VAC14 nucleates the assembly of the complex and serves as a scaffold. {ECO:0000269 PubMed:18653468, ECO:0000269 PubMed:19037259}.
KEGG pathways: Inositol phosphate metabolism; Phagosome; Phosphatidylinositol signaling system
BioCyc pathways: 3-phosphoinositide biosynthesis; phosphatidylinositol phosphate biosynthesis; superpathway of inositol phosphate compounds
Reactome pathways: Metabolism; Metabolism of lipids and lipoproteins; PI Metabolism; Phospholipid metabolism; Synthesis of PIPs at the Golgi membrane; Synthesis of PIPs at the early endosome membrane; Synthesis of PIPs at the late endosome membrane
GO function: 1-phosphatidylinositol-3-phosphate 5-kinase activity (IDA); ATP binding (IEA); metal ion binding (IEA); phosphatidylinositol-3-phosphate binding (IDA)
GO process: cellular protein metabolic process (IEA); phosphatidylinositol phosphorylation (IDA)
GO component: PAS complex (IDA); endosome membrane (IDA); fungal-type vacuole membrane (IDA)
Domains: Chaperonin Cpn60/TCP-1; FYVE zinc finger; GroEL-like apical domain; Phosphatidylinositol-4-phosphate 5-kinase, C-terminal; Phosphatidylinositol-4-phosphate 5-kinase, N-terminal domain; Phosphatidylinositol-4-phosphate 5-kinase, core; Phosphatidylinositol-4-phosphate 5-kinase, core, subgroup; Zinc finger, FYVE-related; Zinc finger, FYVE/PHD-type; Zinc finger, RING/FYVE/PHD-type